rimsulfuron
Bos taurus, Comparative Toxicogenomics Database, MeSH C447879

Rimsulfuron results in increased activity of protein:
- AHR (PMID 32764792)

Interactions in context:
- [rimsulfuron results in increased activity of AHR protein] which results in increased activity of ABCG2 protein (PMID 32764792)
- [rimsulfuron results in increased activity of AHR protein] which results in increased activity of CYP1A1 protein (PMID 32764792)
- [rimsulfuron results in increased activity of AHR protein] which results in increased expression of CYP1A1 mRNA (PMID 32764792)
